Caption: Intracellular metabolic mechanisms in humification polymerization. This diagram illustrates how microbial intracellular metabolism provides both the material foundation and the reaction conditions essential for humus formation. Catabolism utilizes small-molecule carbon sources to generate energy (ATP), heat, and intermediate metabolites. These intermediates are then channeled into anabolic biosynthesis pathways. The resulting biosynthetic precursors are subsequently transported out of the cell. In the extracellular environment, they undergo functional group polymerization and free-radical oxidative coupling to form humic substances (HS). This extracellular polymerization is further promoted by catabolically generated environmental dynamics, such as bioheat and pH changes. (GP: glycolysis pathway; PPP: pentose phosphate pathway; TCA cycle: tricarboxylic acid cycle; acetyl-CoA: acetyl coenzyme A; NADH/NAD+: nicotinamide adenine dinucleotide; ATP/ADP: adenosine triphosphate/diphosphate)
Paper: Driving forces of the humification process in composting: from a microbial perspective. Jun Wang, et al. Appl Environ Microbiol. 2026 Apr;92(4). PMC13101535, F4
Pathway figure: Intracellular metabolic mechanisms in humification polymerization
